Organism: Homo sapiens

Steps, following the curated links (steps without a link are placed after those that make their inputs):

Step 1. 7-14 nt. Backtracking of Pol II complex on the template leading to elongation arrest
Inputs: Processive elongation complex
Outputs: Arrested processive elongation complex
Location: nucleoplasm
RNA Pol II arrest is believed to be a result of irreversible backsliding of the enzyme by ~7-14 nucleotides. It is suggested that, arrest leads to extrusion of displaced transcripts 3'-end through the small pore near the Mg2+ ion. Pol II arrest may lead to abortive termination of elongation due to irreversible trapping of the 3'-end of the displaced transcript in the pore (reviewed by Shilatifard et al., 2003).
Where:
  Processive elongation complex = complex of MLLT3, EAF1, ELL, FACT complex, TCEA1, Elongin Complex, NELF complex, EAF2, RNA Polymerase II holoenzyme complex (hyperphosphorylated):TFIIF complex, IWS1, P-TEFb complex, PAF1C, NTP(4-), SUPT6H, Elongating transcript in processive Pol II mediated elongation, CTDP1, AFF4, MLLT1, DSIF complex
  FACT complex = complex of SUPT16H, SSRP1
  Elongin Complex = complex of Elongin B:C complex, Elongin A
  Elongin B:C complex = complex of EloB, EloC
  Elongin A = any of EloA, TCEB3B (ELOA2)
  NELF complex = complex of NELFB, NELFA, NELFE, NELFCD
  RNA Polymerase II holoenzyme complex (hyperphosphorylated):TFIIF complex = complex of p-POLR2, TFIIF
  p-POLR2 = complex of POLR2J, POLR2G, POLR2H, POLR2E, POLR2L, POLR2B, POLR2K, POLR2I, POLR2D, p-S2,S5(CTD)-POLR2A, POLR2F, POLR2C
  p-S2,S5(CTD)-POLR2A: with O-phospho-L-serine at 1843, O-phospho-L-serine at 1847, O-phospho-L-serine at 1850, O-phospho-L-serine at 1857, O-phospho-L-serine at 1861, O-phospho-L-serine at 1864, O-phospho-L-serine at 1868, O-phospho-L-serine at 1871, O-phospho-L-serine at 1875, O-phospho-L-serine at 1878, O-phospho-L-serine at 1882, O-phospho-L-serine at 1889, O-phospho-L-serine at 1892, O-phospho-L-serine at 1896, O-phospho-L-serine at 1899, O-phospho-L-serine at 1906, O-phospho-L-serine at 1910, O-phospho-L-serine at 1913, O-phospho-L-serine at 1917, O-phospho-L-serine at 1920, O-phospho-L-serine at 1924, O-phospho-L-serine at 1927, O-phospho-L-serine at 1931, O-phospho-L-serine at 1934
  TFIIF = complex of GTF2F2, GTF2F1
  P-TEFb complex = complex of CDK9, CCNT1,CCNT2,CCNK
  CCNT1,CCNT2,CCNK = any of CCNK, CCNT1, CCNT2
  PAF1C = complex of PAF1, RTF1, CDC73, CTR9, WDR61 (SKIC8), LEO1
  NTP(4-) = nucleoside 5'-triphoshate(4-)
  DSIF complex = complex of SUPT4H1, p-SUPT5H
  p-SUPT5H: with phosphorylated residue
  Arrested processive elongation complex = complex of MLLT3, EAF1, ELL, FACT complex, TCEA1, Elongin Complex, NELF complex, EAF2, RNA Polymerase II holoenzyme complex (hyperphosphorylated):TFIIF complex, IWS1, P-TEFb complex, PAF1C, NTP(4-), SUPT6H, Elongating transcript in processive Pol II mediated elongation, CTDP1, AFF4, MLLT1, DSIF complex
PMID: 12676794
Follows, from another pathway: Addition of nucleotides leads to transcript elongation
Next: step 6, step 2

Step 2. TFIIS-mediated recovery of elongation from arrest
Inputs: Arrested processive elongation complex
Outputs: Processive elongation complex
Location: nucleoplasm
TFIIS reactivates arrested RNA Pol II directly interacting with the enzyme resulting in endonucleolytic excision of nascent transcript ~7-14 nucleotides upstream of the 3' end. This reaction is catalyzed by the catalytic site and results in the generation of a new 3'-OH terminus that could be used for re-extension from the correctly base paired site (reviewed by Shilatifard et al., 2003).
PMID: 12676794
Leads on, in another pathway, to: Pol II elongation complex moves on the template as transcript elongates

Step 3. 2-4 nt.backtracking of Pol II complex on the template leading to elongation pausing
Inputs: Processive elongation complex
Outputs: Paused processive elongation complex
Location: nucleoplasm
Pol II pausing is believed to result from reversible backtracking of the Pol II enzyme complex by ~2 to 4 nucleotides. This leads to misaligned 3'-OH terminus that is unable to be an acceptor for the incoming NTPs in synthesis of next phosphodiester bond (reviewed by Shilatifard et al., 2003).
Where:
  Paused processive elongation complex = complex of MLLT3, EAF1, ELL, FACT complex, TCEA1, Elongin Complex, NELF complex, EAF2, RNA Polymerase II holoenzyme complex (hyperphosphorylated):TFIIF complex, IWS1, P-TEFb complex, PAF1C, SUPT6H, Elongating transcript in processive Pol II mediated elongation, CTDP1, AFF4, MLLT1, DSIF complex
PMID: 12676794
Follows, from another pathway: Addition of nucleotides leads to transcript elongation
Next: step 4

Step 4. Resumption of elongation after recovery from pausing
Inputs: Paused processive elongation complex
Outputs: Processive elongation complex
Location: nucleoplasm
Recovery from pausing occurs spontaneously after a variable length of time as the enzyme spontaneously slides forward again. This renders the transcript's 3'-OH terminus realigned with the catalytic Mg2+ site of the enzyme. TFIIS is capable of excising the nascent transcript at 2 or 3 nucleotides upstream of the transcript's 3'-end to reinitiate processive elongation (reviewed by Shilatifard et al., 2003).
PMID: 12676794
Leads on, in another pathway, to: Pol II elongation complex moves on the template as transcript elongates

Step 5. Elongating transcript encounters a lesion in the template
Inputs: Processive elongation complex
Outputs: MLLT3 + TFIIF + EAF1 + ELL + FACT complex + TCEA1 + Elongin Complex + NELF complex + EAF2 + IWS1 + P-TEFb complex + PAF1C + damaged DNA substrate:nascent mRNA hybrid + p-POLR2 + NTP(4-) + SUPT6H + CTDP1 + AFF4 + MLLT1 + DSIF complex
Location: nucleoplasm
At the beginning of this reaction, 1 molecule of 'Processive elongation complex' is present. At the end of this reaction, 1 molecule of 'DSIF complex', 1 molecule of 'FACT complex', 1 molecule of 'RNA Polymerase II holoenzyme complex (hyperphosphorylated)', 1 molecule of 'damaged DNA substrate:nascent mRNA hybrid', 1 molecule of 'Elongin Complex', 1 molecule of 'FCP1P protein', 1 molecule of 'P-TEFb complex', 1 molecule of 'NELF complex', 1 molecule of 'RNA polymerase II elongation factor ELL', 1 molecule of 'NTP', 1 molecule of 'TFIIS protein', and 1 molecule of 'TFIIF' are present.
This reaction takes place in the 'nucleus' (Woudstra et al. 2002).
PMID: 15489290, 11859374
Follows, from another pathway: Addition of nucleotides leads to transcript elongation

Step 6. Abortive termination of elongation after arrest
Inputs: Arrested processive elongation complex
Outputs: Aborted elongation complex after arrest
Location: nucleoplasm
At the beginning of this reaction, 1 molecule of 'Arrested processive elongation complex' is present. At the end of this reaction, 1 molecule of 'Aborted elongation complex after arrest' is present.
This reaction takes place in the 'nucleus'.
Where:
  Aborted elongation complex after arrest = complex of MLLT3, TFIIF, EAF1, ELL, FACT complex, TCEA1, Elongin Complex, NELF complex, EAF2, IWS1, P-TEFb complex, PAF1C, p-POLR2, SUPT6H, Elongating transcript in processive Pol II mediated elongation, CTDP1, AFF4, MLLT1, DSIF complex
PMID: 12676794

Step 7. Formation of Elongin BC complex
Inputs: EloB + EloC
Outputs: Elongin B:C complex
Location: nucleoplasm
At the beginning of this reaction, 1 molecule of 'Elongin B protein', and 1 molecule of 'Elongin C protein' are present. At the end of this reaction, 1 molecule of 'Elongin B:C complex' is present. This reaction takes place in the 'nucleus' (Aso et al., 1995; Duan et al., 1995b; Kibel et al., 1995).
PMID: 7660129, 7660130, 7660122
Next: step 8

Step 8. Formation of Elongin complex
Inputs: Elongin B:C complex + Elongin A
Outputs: Elongin Complex
Location: nucleoplasm
At the beginning of this reaction, 1 molecule of 'Elongin A1 protein', and 1 molecule of 'Elongin B:C complex' are present. At the end of this reaction, 1 molecule of 'Elongin Complex' is present.
This reaction takes place in the 'nucleus' (Kibel et al. 1995, Aso et al. 1995, Duan et al. 1995).
PMID: 7660129, 7660130, 7660122
Leads on, in another pathway, to: Recruitment of elongation factors to form HIV-1 elongation complex; Recruitment of elongation factors to form elongation complex

Step 9. Formation of NELF complex
Inputs: NELFB + NELFA + NELFE + NELFCD
Outputs: NELF complex
Location: nucleoplasm
At the beginning of this reaction, 1 molecule of 'NELF-A protein', 1 molecule of 'RD protein', 1 molecule of 'NELF-B protein', and 1 molecule of 'NELF-C/D protein' are present. At the end of this reaction, 1 molecule of 'NELF complex' is present(Yamaguchi et al.1999).
This reaction takes place in the 'nucleus'.
PMID: 10199401
Leads on, in another pathway, to: Formation of DSIF:NELF:early elongation complex; Formation of DSIF:NELF:HIV-1 early elongation complex

Step 10. Abortive Initiation After Second Transition
Inputs: pol II transcription complex containing 4-9 nucleotide long transcript
Outputs: TFIIH + template DNA:4-9 nucleotide transcript hybrid + TFIIE + RNA Polymerase II (unphosphorylated):TFIIF complex
Location: nucleoplasm
At the beginning of this reaction, 1 molecule of 'pol II transcription complex containing 4-9 nucleotide long transcript' is present. At the end of this reaction, 1 molecule of 'template DNA:4-9 nucleotide transcript hybrid', 1 molecule of 'TFIIH', 1 molecule of 'TFIIE', and 1 molecule of 'RNA Polymerase II (unphosphorylated):TFIIF complex' are present.
This reaction takes place in the 'nucleus'.
Where:
  pol II transcription complex containing 4-9 nucleotide long transcript = complex of TFIIH, template DNA:4-9 nucleotide transcript hybrid, TFIIE, RNA Polymerase II (unphosphorylated):TFIIF complex
  TFIIH = complex of GTF2H2, GTF2H5, ERCC2, ERCC3, GTF2H4, CAK, GTF2H1, GTF2H3
  CAK = complex of CDK7, MNAT1, CCNH
  TFIIE = complex of GTF2E2, GTF2E1
  RNA Polymerase II (unphosphorylated):TFIIF complex = complex of TFIIF, RNA Polymerase II holoenzyme complex (unphosphorylated)
  RNA Polymerase II holoenzyme complex (unphosphorylated) = complex of POLR2J, POLR2G, POLR2H, POLR2E, POLR2L, POLR2B, POLR2K, POLR2I, POLR2D, POLR2A, POLR2C, POLR2F
PMID: 1939271
Follows, from another pathway: Addition of Nucleotides 5 through 9 on the growing Transcript

Step 11. Abortive termination of early transcription elongation by DSIF:NELF
Inputs: DSIF:NELF:early elongation complex
Outputs: Aborted early elongation complex
Location: nucleoplasm
In the early elongation phase, shorter transcripts typically of ~30 nt in length are generated due to random termination of elongating nascent transcripts. This abortive cessation of elongation has been observed mainly in the presence of DSIF-NELF bound to Pol II complex. (Reviewed in Conaway et al.,2000; Shilatifard et al., 2003 ).
Where:
  DSIF:NELF:early elongation complex = complex of RNA Pol II (hypophosphorylated) complex bound to DSIF protein, NELF complex
  RNA Pol II (hypophosphorylated) complex bound to DSIF protein = complex of RNA Pol II (hypophosphorylated):capped pre-mRNA complex, DSIF complex
  RNA Pol II (hypophosphorylated):capped pre-mRNA complex = complex of capped pre-mRNA, RNA Polymerase II holoenzyme complex (hypophosphorylated):TFIIF complex, Cap Binding Complex (CBC), CTDP1
  RNA Polymerase II holoenzyme complex (hypophosphorylated):TFIIF complex = complex of POLR2J, TFIIF, POLR2G, POLR2H, POLR2E, POLR2L, POLR2B, POLR2K, POLR2I, POLR2D, POLR2F, POLR2C, p-S5(CTD)-POLR2A
  p-S5(CTD)-POLR2A: with O-phospho-L-serine at 1843, O-phospho-L-serine at 1850, O-phospho-L-serine at 1857, O-phospho-L-serine at 1864, O-phospho-L-serine at 1871, O-phospho-L-serine at 1878, O-phospho-L-serine at 1892, O-phospho-L-serine at 1899, O-phospho-L-serine at 1906, O-phospho-L-serine at 1913, O-phospho-L-serine at 1920, O-phospho-L-serine at 1927, O-phospho-L-serine at 1934
  Cap Binding Complex (CBC) = complex of NCBP2, NCBP1
  Aborted early elongation complex = complex of RNA Pol II (hypophosphorylated) complex bound to DSIF protein, NELF complex
PMID: 10916156, 12676794
Follows, from another pathway: Formation of DSIF:NELF:early elongation complex

Step 12. Formation of DSIF complex
Inputs: SUPT4H1 + p-SUPT5H
Outputs: DSIF complex
Location: nucleoplasm
At the beginning of this reaction, 1 molecule of 'SUPT5H protein', and 1 molecule of 'SPT4H1 protein' are present. At the end of this reaction, 1 molecule of 'DSIF complex' is present (Wada et al. 1998).
This reaction takes place in the 'nucleus'.
PMID: 9450929
Leads on, in another pathway, to: DSIF complex binds to RNA Pol II (hypophosphorylated)

Step 13. Fall Back to Closed Pre-initiation Complex
Inputs: pol II open pre-initiation complex
Outputs: pol II closed pre-initiation complex
Location: nucleoplasm
At the beginning of this reaction, 1 molecule of 'pol II open pre-initiation complex' is present. At the end of this reaction, 1 molecule of 'pol II closed pre-initiation complex' is present.
This reaction takes place in the 'nucleus'.
Where:
  pol II open pre-initiation complex = complex of TFIIA, Open DNA -10 to +2 containing RNA Polymerase II promoter, TFIIH, GTF2B, TFIIE, TFIID, RNA Polymerase II (unphosphorylated):TFIIF complex
  TFIIA = complex of GTF2A1(1-274), GTF2A1(275-376), GTF2A2
  TFIID = complex of TAF3, TAF12, TAF11, TAF9, TAF2, TAF4, TAF9B, TAF1,TAF1L, TAF5, TBP, TAF4B, TAF13, TAF7,TAF7L, TAF6, TAF15, TAF10, TAF8
  TAF1,TAF1L = any of TAF1, TAF1L
  TAF7,TAF7L = any of TAF7, TAF7L
  pol II closed pre-initiation complex = complex of TFIIH, pol II promoter:TFIID:TFIIA:TFIIB:Pol II:TFIIF complex, TFIIE
  pol II promoter:TFIID:TFIIA:TFIIB:Pol II:TFIIF complex = complex of pol II promoter:TFIID:TFIIA:TFIIB complex, RNA Polymerase II (unphosphorylated):TFIIF complex
  pol II promoter:TFIID:TFIIA:TFIIB complex = complex of TFIIA, GTF2B, pol II promoter:TFIID complex
  pol II promoter:TFIID complex = complex of DNA containing RNA Polymerase II promoter, TFIID
PMID: 2449431
Follows, from another pathway: RNA Polymerase II Promoter Opening: First Transition

Step 14. Formation of P-TEFb complex
Inputs: CDK9 + CCNT1,CCNT2,CCNK
Outputs: P-TEFb complex
Location: nucleoplasm
At the beginning of this reaction, 1 molecule of 'Cdk 9 protein', 1 molecule of 'Cyclin T1', and 1 molecule of 'Cyclin T2' are present. At the end of this reaction, 1 molecule of 'P-TEFb complex' is present.
This reaction takes place in the 'nucleus'.
PMID: 11884399
Leads on, in another pathway, to: Hyperphosphorylation (Ser2) of RNA Pol II CTD by P-TEFb complex

Step 15. Formation of FACT complex
Inputs: SUPT16H + SSRP1
Outputs: FACT complex
Location: nucleoplasm
At the beginning of this reaction, 1 molecule of 'FACT 140 kDa subunit', and 1 molecule of 'FACT 80 kDa subunit' are present. At the end of this reaction, 1 molecule of 'FACT complex' is present.
This reaction takes place in the 'nucleus' (Kamakaka et al.1993, Orphanides et al.1998).
PMID: 9489704, 8370526
Leads on, in another pathway, to: Recruitment of elongation factors to form HIV-1 elongation complex; Recruitment of elongation factors to form elongation complex

Step 16. Abortive Initiation Before Second Transition
Inputs: Pol II Promoter Escape Complex
Outputs: DNA containing Pol II promoter with transcript with 2 or 3 nucleotides + TFIIA + TFIIH + GTF2B + TFIIE + RNA Polymerase II (unphosphorylated):TFIIF complex + TFIID
Location: nucleoplasm
At the beginning of this reaction, 1 molecule of 'Pol II Promoter Escape Complex' is present. At the end of this reaction, 1 molecule of 'TFIIA', 1 molecule of 'TFIIH', 1 molecule of 'TFIIE', 1 molecule of 'TFIID', 1 molecule of 'TFIIB', 1 molecule of 'RNA Polymerase II (unphosphorylated):TFIIF complex', and 1 molecule of 'DNA containing Pol II promoter with transcript with 2 or 3 nucleotides' are present.
This reaction takes place in the 'nucleus'.
Where:
  Pol II Promoter Escape Complex = complex of DNA containing Pol II promoter with transcript with 2 or 3 nucleotides, TFIIA, TFIIH, GTF2B, TFIIE, RNA Polymerase II (unphosphorylated):TFIIF complex, TFIID
PMID: 1939271
Follows, from another pathway: Addition of the third nucleotide on the nascent transcript; Addition of the fourth nucleotide on the Nascent Transcript: Second Transition

Step 17. Abortive initiation after formation of the first phosphodiester bond
Inputs: pol II transcription complex
Outputs: TFIIA + TFIIH + GTF2B + TFIIE + template DNA with first transcript dinucleotide, opened to +8 position + RNA Polymerase II (unphosphorylated):TFIIF complex + TFIID
Location: nucleoplasm
At the beginning of this reaction, 1 molecule of 'pol II transcription complex' is present. At the end of this reaction, 1 molecule of 'TFIIA', 1 molecule of 'TFIIH', 1 molecule of 'TFIIE', 1 molecule of 'TFIID', 1 molecule of 'TFIIB', 1 molecule of 'RNA Polymerase II (unphosphorylated):TFIIF complex', and 1 molecule of 'template DNA with first transcript dinucleotide, opened to +8 position' are present.
This reaction takes place in the 'nucleus'.
Where:
  pol II transcription complex = complex of TFIIA, TFIIH, GTF2B, TFIIE, template DNA with first transcript dinucleotide, opened to +8 position, RNA Polymerase II (unphosphorylated):TFIIF complex, TFIID
PMID: 1939271
Follows, from another pathway: Newly Formed Phosphodiester Bond Stabilized and PPi Released

Participating genes (82): AFF4, CCNH, CCNK, CCNT1, CCNT2, CDC73, CDK7, CDK9, CTDP1, CTR9, EAF1, EAF2, ELL, ELOA, ELOA2, ELOB, ELOC, ERCC2, ERCC3, GTF2A1, GTF2A2, GTF2B, GTF2E1, GTF2E2, GTF2F1, GTF2F2, GTF2H1, GTF2H2, GTF2H3, GTF2H4, GTF2H5, IWS1, LEO1, MLLT1, MLLT3, MNAT1, NCBP1, NCBP2, NELFA, NELFB, NELFCD, NELFE, PAF1, POLR2A, POLR2B, POLR2C, POLR2D, POLR2E, POLR2F, POLR2G, POLR2H, POLR2I, POLR2J, POLR2K, POLR2L, RTF1, SKIC8, SSRP1, SUPT16H, SUPT4H1, SUPT5H, SUPT6H, TAF1, TAF10, TAF11, TAF12, TAF13, TAF15, TAF1L, TAF2, TAF3, TAF4, TAF4B, TAF5, TAF6, TAF7, TAF7L, TAF8, TAF9, TAF9B, TBP, TCEA1

Pathway: RNA Polymerase II Pre-transcription Events
Reactome R-HSA-674695

Parent pathway: RNA Polymerase II Transcription

For initiation, Pol II assembles with the general transcription factors TFIIB, TFIID, TFIIE, TFIIF and TFIIH, which are collectively known as the general transcription factors, at promoter DNA to form the pre-initiation complex (PIC). Until the nascent transcript is about 15 nucleotides long, the early transcribing complex is functionally unstable. In the beginning, short RNAs are frequently released and Pol II has to restart transcription (abortive cycling). There is a decline in the level of abortive transcription when the RNA reaches a length of about four nucleotides, and this transition is termed escape commitment
PMID: 14969722